A biosynthetic gene cluster
Organism: Aspergillus terreus NIH2624 (NCBI taxon 341663)
Biosynthetic class: NRPS, Type I; PKS, Iterative type I
Locus: CH476594.1, positions 901119-944781. Evidence linking the locus to the compound: Knock-out studies; Gene expression correlated with compound production
Annotation: completeness complete, quality questionable.

Genes, in cluster order
- ATEG_00316 (EAU38962.1): conserved hypothetical protein. predicted role: biosynthetic, additional; domain order PKS_KR
- ATEG_00317 (EAU38963.1): conserved hypothetical protein
- ATEG_00318 (EAU38964.1): conserved hypothetical protein. predicted role: biosynthetic, additional; domains Pkinase
- ATEG_00319 (EAU38965.1): predicted protein
- ATEG_00320 (EAU38966.1): heat shock protein 78, mitochondrial precursor. predicted role: other
- ATEG_00321 (EAU38967.1): elongation factor 1-beta
- ATEG_00322 (EAU38968.1): conserved hypothetical protein
- ATEG_00323 (EAU38969.1): predicted protein
- ATEG_00324 (EAU38970.1): ubiquitin-conjugating enzyme E2S
- ATEG_00325 (EAU38971.1): PKS-NRPS hybrid. predicted role: biosynthetic; domain order PKS_KS(Iterative-KS) - PKS_AT - PKS_DH - PKS_PP - Condensation_LCL - AMP-binding - PCP - TD
- ATEG_00326 (EAU38972.1): transcription factor
- ATEG_00327 (EAU38973.1): predicted protein
- ATEG_00328 (EAU38974.1): predicted protein
- ATEG_00329 (EAU38975.1): predicted protein
- ATEG_00330 (EAU38976.1): predicted protein
- ATEG_00331 (EAU38977.1): predicted protein. predicted role: transport

Assembly line
Module 1 on ATEG_00325 (NRPS type1): condensation - adenylation selecting leucine

References: PMID 21236704, doi:10.1016/j.ejmech.2023.115330

This cluster makes dihydroisoflavipucine, isoflavipucine (MIBiG BGC0001122).

Compounds
- dihydroisoflavipucine: C12H17NO4, 239.1158 Da; SMILES CC(C)C[C@H](O)[C@@H]1OC2=C(O1)C(=O)NC(C)=C2; bioactivity: antibacterial at 0.001 µg/mL; database ids npatlas:NPA06949
- isoflavipucine: C12H15NO4, 237.1001 Da; SMILES [H]C1(OC2=C(O1)C(=O)NC(C)=C2)C(=O)CC(C)C; database ids npatlas:NPA012677